Pathway figure: Cajanol Sensitizes A2780/Taxol Cells to Paclitaxel by Inhibiting the PI3K/Akt/NFKB Signaling Pathway
Paper: Cajanol Sensitizes A2780/Taxol Cells to Paclitaxel by Inhibiting the PI3K/Akt/NF-κB Signaling Pathway. Ming Sui, et al. Front Pharmacol. 2021;12:783317. PMC8694871, F6

Caption: Cajanol treatment down-regulates P-gp expression via inhibition of the PI3K/Akt/NF-κB signaling pathway. Cajanol inhibits the phosphorylation of IκB and the translocation of NF-κB from the cytoplasm to the nucleus by inhibiting the expression of PI3K and the phosphorylation of Akt, and ultimately inhibits the transcription and translation of the P-gp protein.
